TRAM 34
Homo sapiens, Comparative Toxicogenomics Database, MeSH C411671

TRAM 34 results in decreased expression of mRNA:
- ESR1 (PMID 20050851)

TRAM 34 results in decreased activity of protein:
- KCNN4 (PMID 20050851)

TRAM 34 results in increased expression of mRNA:
- PGR (PMID 20050851)

Interactions in context:
- TRAM 34 binds to and results in increased activity of NR1I2 protein (PMID 20869355)
- TRAM 34 binds to and results in increased activity of NR1I3 protein alternative form (PMID 20869355)
